2-furoyl-LIGRLO-amide
Homo sapiens, Comparative Toxicogenomics Database, MeSH C487404

2-furoyl-LIGRLO-amide results in increased expression of mRNA:
- FLT1 (PMID 26933402)

Interactions in context:
- Resveratrol inhibits the reaction [2-furoyl-LIGRLO-amide results in increased expression of FLT1 mRNA] (PMID 26933402)
- Resveratrol inhibits the reaction [2-furoyl-LIGRLO-amide results in increased secretion of FLT1 protein] (PMID 26933402)

Effects on cell and tissue processes:
- 2-furoyl-LIGRLO-amide results in increased positive regulation of release of sequestered calcium ion into cytosol, in HEK293 Cells (PMID 30636360)
- 2-furoyl-LIGRLO-amide results in increased positive regulation of release of sequestered calcium ion into cytosol, in Lung, Fibroblasts (PMID 30636360)
